MNXR156193: Energy transfer (ChlA Soret to ChlA Qy)

Reaction: 63 Photosystem I excited chlorophyll A, Qy band (long wavelength) (MNXM1092694) + 7 Photosystem II excited chlorophyll A, Qy band (long wavelength) (MNXM1092695) + 130 Photon energy loss (heat/fluorescence) (MNXM1093977) + 130 Chlorophyll a (MNXM736583) = 200 Excited chlorophyll A, Soret band (short wavelength) (MNXM1092696)
Not balanced or not checked.
Compounds:
- Photosystem I excited chlorophyll A, Qy band (long wavelength) (MNXM1092694; biggM:chla_qy1_exc)
- Photosystem II excited chlorophyll A, Qy band (long wavelength) (MNXM1092695; biggM:chla_qy2_exc)
- Photon energy loss (heat/fluorescence) (MNXM1093977; biggM:pho_loss)
- Chlorophyll a (MNXM736583; biggM:cholphya)
- Excited chlorophyll A, Soret band (short wavelength) (MNXM1092696; biggM:chla_soret_exc)

The same reaction in each source database:
- BiGG ETCHLAS (Energy transfer (ChlA Soret to ChlA Qy)): 0.65 Chlorophyll a + 0.315 Photosystem I excited chlorophyll A, Qy band (long wavelength) + 0.65 Photon energy loss (heat/fluorescence) + 0.035 Photosystem II excited chlorophyll A, Qy band (long wavelength) = Excited chlorophyll A, Soret band (short wavelength)
